iron metabolism in Escherichia coli O83:H1 str. NRG 857C
Subsystem of iNRG857_1313, a genome-scale metabolic model of Escherichia coli O83:H1 str. NRG 857C. It holds 2 reactions and 2 genes.

reaction | equation | compartment | EC | gene rule | PMID
Iron transporter | Iron [extracellular space] <-> Iron [periplasm] | several | - | NRG857_09880 or NRG857_09875 | -
Iron transporter | Iron [periplasm] <-> Iron [cytosol] | several | - | NRG857_09880 or NRG857_09875 | -